Kinetic measurements of one enzymatic reaction
Pseudomonas reinekei: glutaryl-7-aminocephalosporanic-acid acylase (EC 3.5.1.93).
  forward direction; pH 7, 37 °C; kcat/Km((7R)-7-(4-Carboxybutanamido)cephalosporanate) 9030 M^-1 s^-1, concentration(unknown compound) 0.065 mg/ml, Km((7R)-7-(4-Carboxybutanamido)cephalosporanate) 0.00105 ± 0.0001 M, kcat 9.48 ± 0.4 s^-1

Reaction: H2O + (7R)-7-(4-Carboxybutanamido)cephalosporanate <-> Glutarate + 7-Aminocephalosporanic acid (SABIO-RK)